Kcnj2 (MGI:MGI:104744)
GO-CAM causal activity model. Organism: Mus musculus.

Annotated activities:
- Kcnj2 acts causally upstream of or within magnesium ion transport [direct assay: PMID 8189383]
- Kcnj2 acts causally upstream of or within cardiac muscle cell action potential [mutant phenotype: PMID 15581370]